2-oxoglutarate:ferredoxin oxidoreductase (decarboxylating)
KEGG reaction R01197

Equation
2 Reduced ferredoxin + Succinyl-CoA + CO2 + 2 H+ <=> 2 Oxidized ferredoxin + 2-Oxoglutarate + CoA

Compounds
  CoA (C00010, C21H36N7O16P3S)
  CO2 (C00011, CO2)
  2-Oxoglutarate (C00026, C5H6O5)
  H+ (C00080, H)
  Succinyl-CoA (C00091, C25H40N7O19P3S)
  Reduced ferredoxin (C00138)
  Oxidized ferredoxin (C00139)

Substrate-product pairs
  CoA / Succinyl-CoA (RC00004)
  2-Oxoglutarate / Succinyl-CoA (RC02833)

Pathways
  Citrate cycle (TCA cycle) (map00020)
  Other carbon fixation pathways (map00720)
  Metabolic pathways (map01100)
  Biosynthesis of secondary metabolites (map01110)
  Microbial metabolism in diverse environments (map01120)
  Carbon metabolism (map01200)
  2-Oxocarboxylic acid metabolism (map01210)

Modules
  Citrate cycle (TCA cycle, Krebs cycle) (M00009)
  Citrate cycle, second carbon oxidation, 2-oxoglutarate => oxaloacetate (M00011)
  Reductive citrate cycle (Arnon-Buchanan cycle) (M00173)
  Incomplete reductive citrate cycle, acetyl-CoA => oxoglutarate (M00620)

Enzymes
  2-oxoacid oxidoreductase (ferredoxin) (EC 1.2.7.11)
  2-oxoglutarate synthase (EC 1.2.7.3)

Orthologs
  2-oxoglutarate/2-oxoacid ferredoxin oxidoreductase subunit alpha (korA, oorA, K00174)
  2-oxoglutarate/2-oxoacid ferredoxin oxidoreductase subunit beta (korB, oorB, K00175)
  2-oxoglutarate ferredoxin oxidoreductase subunit delta (korD, oorD, K00176)
  2-oxoglutarate ferredoxin oxidoreductase subunit gamma (korC, oorC, K00177)

Cross-references
  RHEA: 17300
